Organism: Actinobacillus pleuropneumoniae serotype 5b (strain L20)

Sub-pathway: D-glyceraldehyde 3-phosphate and acetaldehyde from 2-deoxy-alpha-D-ribose 1-phosphate
Step 2 of 2: Deoxyribose-phosphate aldolase, gene deoC (APL_1015), UniProt A3N123, EC 4.1.2.4
  2-deoxy-D-ribose 5-phosphate = D-glyceraldehyde 3-phosphate + acetaldehyde [RHEA:12821]
  Location: Cytoplasm
  Function: Catalyzes a reversible aldol reaction between acetaldehyde and D-glyceraldehyde 3-phosphate to generate 2-deoxy-D-ribose 5-phosphate.
  Evidence for the pathway: by sequence model

Pathway: 2-deoxy-D-ribose 1-phosphate degradation (carbohydrate degradation) in Actinobacillus pleuropneumoniae serotype 5b (strain L20).
